Pathway figure: Ubiquitin-mediated regulation of the core Hippo pathway components
Paper: Regulation of the Hippo signaling pathway by ubiquitin modification. Youngeun Kim, et al. BMB Rep. 2018 Mar;51(3):143-150. PMC5882221, Fig. 2
Possible Homo sapiens genes, matched automatically to the figure's text: NEDD4, HERC4, SAV1, MST1, YOD1, SIAH2, ITCH, WWP1, USP9X, AMOTL2, LATS1, LATS2, RNF146, CUL4A, AMOT, FBXW7, PTPN14

Caption: Ubiquitin-mediated regulation of the core Hippo pathway components. E3 ligase CHIP targets MST1/2 for ubiquitination. Drosophila CYLD (dCYLD) decreases Hpo (Drosophila ortholog of MST1/2) activity, but it is necessary to investigate whether the suppression is due to deubiquitinase activity of dCYLD. Nedd4 and Herc4 induce SAV1 ubiquitination and degradation in mammals and Drosophila, respectively. Multiple E3 ligases, such as Nedd4, ITCH, SIAH2 and WWP1, target LATS1/2 for degradation, thus negatively regulate Hippo signaling. The activity of LATS1 or level of LATS2 is also regulated in the nucleus by CRL4DCAF1. The activity of LATS1/2 can be indirectly modulated by E3 ligase or DUB. The deubiquitination of AMOTL2 by USP9X depresses LATS1/2 activity and subsequently activates YAP/TAZ. Praja2-mediated ubiquitination targets MOB1 for degradation which leads to inactivation of LATS1/2. β-TrCP and Fbxw7 mediate the ubiquitination of YAP/TAZ, and thus their subsequent proteasomal degradation. Both AMOT and PTPN14 as interacting proteins of YAP/TAZ can undergo ubiquitin-mediated proteolysis by each different E3 ligases, and thus allow YAP to translocate into nuclei. In contrast, deubiquitination of AMOT by USP9X results in stabilization of AMOT and retention of YAP in the cytoplasm, which leads to lower YAP/TAZ activity. E3 ligase and DUB activity is indicated with black arrows and red arrows, respectively.
